Oliveira2022 - GSM Model of the Xylella fastidiosa’s_iMS508 (BioModels MODEL2205020002): Fructose and mannose metabolism
Organism: Xylella fastidiosa
14 reactions and 10 genes.

1. ATP+D-Fructose=>ADP+D-Fructose6-phosphate, EC 2.7.1.1, 2.7.1.4
   D-Fructose + ATP -> ADP + D-Fructose 6-phosphate  (cytoplasmic)
   Genes: B9J09_RS06775
   KEGG R00760

2. D-Mannose6-phosphate<=>D-Fructose6-phosphate, EC 5.3.1.8
   D-Mannose 6-phosphate <-> D-Fructose 6-phosphate  (cytoplasmic)
   Genes: B9J09_RS01165
   KEGG R00772

3. ATP+D-Fructose=>ADP+D-Fructose6-phosphate, EC 2.7.1.4
   ATP + D-Fructose -> D-Fructose 6-phosphate + ADP  (periplasmic)
   Genes: B9J09_RS06775
   KEGG R00760

4. D-Fructose1-phosphate<=>Glyceronephosphate+D-Glyceraldehyde, EC 4.1.2.13
   D-Fructose 1-phosphate <-> D-Glyceraldehyde + Glycerone phosphate  (cytoplasmic)
   Genes: B9J09_RS10365
   KEGG R02568

5. D-Glyceraldehyde3-phosphate<=>Glyceronephosphate, EC 5.3.1.1
   D-Glyceraldehyde 3-phosphate <-> Glycerone phosphate  (cytoplasmic)
   Genes: B9J09_RS01365
   KEGG R01015

6. D-Fructose1,6-bisphosphate<=>Glyceronephosphate+D-Glyceraldehyde3-phosphate, EC 4.1.2.13
   D-Fructose 1,6-bisphosphate <-> D-Glyceraldehyde 3-phosphate + Glycerone phosphate  (cytoplasmic)
   Genes: B9J09_RS10365
   KEGG R01068

7. ATP+D-Mannose=>ADP+D-Mannose6-phosphate, EC 2.7.1.7, 2.7.1.1, 2.7.1.4
   D-Mannose + ATP -> ADP + D-Mannose 6-phosphate  (cytoplasmic)
   Genes: B9J09_RS06775
   KEGG R01326

8. D-Mannose6-phosphate<=>D-Mannose1-phosphate, EC 5.4.2.8
   D-Mannose 6-phosphate <-> D-Mannose 1-phosphate  (cytoplasmic)
   Genes: B9J09_RS01170 or B9J09_RS00650
   KEGG R01818

9. GTP+D-Mannose1-phosphate<=>Diphosphate+GDP-mannose, EC 2.7.7.13
   D-Mannose 1-phosphate + GTP <-> GDP-mannose + Diphosphate  (cytoplasmic)
   Genes: B9J09_RS01165
   KEGG R00885

10. GDP-mannose=>GDP-4-dehydro-6-deoxy-D-mannose+H2O, EC 4.2.1.47
   GDP-mannose -> GDP-4-dehydro-6-deoxy-D-mannose + H2O  (cytoplasmic)
   Genes: gmd [B9J09_RS02400]
   KEGG R00888

11. GDP-4-dehydro-6-deoxy-D-mannose+NADPH+H+=>GDP-6-deoxy-D-talose+NADP+, EC 1.1.1.187, 1.1.1.135
   NADPH + GDP-4-dehydro-6-deoxy-D-mannose + H+ -> GDP-6-deoxy-D-talose + NADP+  (cytoplasmic)
   Genes: B9J09_RS02405
   KEGG R03398

12. GDP-4-dehydro-6-deoxy-D-mannose+NADH+H+=>GDP-6-deoxy-D-talose+NAD+, EC 1.1.1.187, 1.1.1.135
   GDP-4-dehydro-6-deoxy-D-mannose + NADH + H+ -> GDP-6-deoxy-D-talose + NAD+  (cytoplasmic)
   Genes: B9J09_RS02405
   KEGG R03396

13. Diphosphate+D-Fructose6-phosphate<=>Orthophosphate+D-Fructose1,6-bisphosphate, EC 2.7.1.90
   D-Fructose 1,6-bisphosphate + Orthophosphate -> Diphosphate + D-Fructose 6-phosphate  (cytoplasmic)
   Genes: B9J09_RS01215
   KEGG R00764

14. D-Allose6-phosphate<=>D-Allulose6-phosphate, EC 5.3.1.6
   D-Allose 6-phosphate <-> D-Allulose 6-phosphate  (cytoplasmic)
   Genes: rpiA [B9J09_RS04615]
   KEGG R09030